Increased, serotonin (5-HT) leads to Increase, cilia movement
Key event relationship 1333, AOP-Wiki
Upstream event: Increased, serotonin (5-HT)
Downstream event: Increase, cilia movement

Part of:
- 5-hydroxytryptamine transporter (5-HTT) inhibition leading to population increase (AOP 195)
- 5-hydroxytryptamine transporter inhibition leading to decreased reproductive success and population decline (AOP 203)
- 5-hydroxytryptamine transporter inhibition leading to increased reproductive success and population increase (AOP 204)